L-fucose metabolism in Shigella boydii serotype 18 (strain CDC 3083-94 / BS512)

Class: Carbohydrate metabolism

Member: L-fucose mutarotase, gene fucU (SbBS512_E3066), UniProt B2TZD0, EC 5.1.3.29
  alpha-L-fucose = beta-L-fucose [RHEA:25580]
  Location: Cytoplasm
  Function: Involved in the anomeric conversion of L-fucose.
  Evidence for the pathway: by sequence model
